VBA protocol
Homo sapiens, Comparative Toxicogenomics Database, MeSH C036986

VBA protocol results in increased expression of protein:
- FSHB (PMID 17515571)
